RNA(circular)
KEGG compound C02073

[Properties]
- Formula: C10H16O12P2R2(C5H8O6PR)n

[Reactions]
- ATP + RNA <=> AMP + Diphosphate + RNA(circular) (R00436, EC 6.5.1.3)

[Comment]
- Generic compound in reaction hierarchy

[Cross-references]
- PubChem: 5159
